EC 1.10.3.1, catechol oxidase (SABIO-RK enzyme)
Other names: 1,2-benzenediol:oxygen oxidoreductase; diphenol oxidase; o-diphenolase; phenolase; polyphenol oxidase; tyrosinase; pyrocatechol oxidase; Dopa oxidase; catecholase; o-diphenol:oxygen oxidoreductase; o-diphenol oxidoreductase
Class: Oxidoreductases > Acting on diphenols and related substances as donors > With oxygen as acceptor

Reactions measured:
- 2 L-Tyrosine + O2 <-> 2 L-Dopa
- O2 + 2 L-Dopa <-> 2 H2O + 2 Dopaquinone
- O2 + 2 Catechol <-> 2 H2O + 2 1,4-Benzoquinone
- O2 + 2 Caffeoyl quinic acid <-> 2 H2O + 2 Caffeoyl quinic acid o-quinone
- O2 + Catechol <-> 2 H2O + Oxidized donor
- O2 + Hydroquinone <-> 2 H2O + Oxidized donor
- O2 + Guaiacol <-> 2 H2O + Oxidized guaiacol
- O2 + Syringaldazine <-> 2 H2O + Oxidized syringaldazine
- O2 + 2 Dopamine <-> 2 H2O + 2 Dopamine quinone
- O2 + 2 Catechol <-> 2 H2O + 2 1,2-Benzoquinone
- O2 + 2 2,6-Dimethoxyphenol <-> 2 H2O + Cerulignone
- O2 + L-Dopa <-> H2O + L-Dopachrome
- O2 + 2 Potassium ferrocyanide <-> 2 H2O + 2 Potassium ferricyanide
- O2 + 2,2'-Azino-bis(3-ethylbenzthiazoline-6-sulfonic acid) <-> 2 H2O + Oxidized 2,2'-azino-bis(3-ethylbenzthiazoline-6-sulfonic acid)
- O2 + Chlorogenate <-> 2 H2O + Oxidized chlorogenic acid
- O2 + 2 4-Methylcatechol <-> 2 H2O + 2 4-Methyl-o-benzoquinone
- O2 + 1,2,3-Trihydroxybenzene <-> 2 H2O + Oxidized pyrogallol